oryzalexin E (cpd33473) in ModelSEED biochemistry

formula C20H32O2, charge 0, mass 304.472; SMILES C=C[C@@]1(C)C=C2CC[C@@H]3C(C)(C)[C@H](O)CC[C@@]3(C)[C@]2(O)CC1; InChIKey RGLTYROISYBKIW-BDUQCRIQSA-N

Synonyms: (3alpha,5beta,9beta,10alpha)-pimara-8(14),15-diene-3,9-diol; 3alpha,9beta-dihydroxy-ent-sandaracopimaradiene

MetaCyc CPD-16611; ChEBI 78259

Formed in:
- O2 + Reduced flavin + 3alpha-hydroxy-ent-sandaracopimardiene <=> H2O + H+ + Flavin + oryzalexin E (rxn44909, EC 1.14.14.122)
- O2 + 3alpha-hydroxy-ent-sandaracopimardiene + reduced [NADPH--hemoprotein reductase] <=> H2O + H+ + oryzalexin E + oxidized [NADPH--hemoprotein reductase] (rxn51394)